# Progesterone and estradiol
KEGG drug D04459
Also called: Lutes (TN)

## Properties
* Component: Progesterone, (Estradiol benzoate | Estradiol | Estradiol valerate)

## Efficacy
* Menstruation disorder agent, Replenisher (hormone)

## Classification
* Anatomical Therapeutic Chemical (ATC) classification > G GENITO URINARY SYSTEM AND SEX HORMONES > G03 SEX HORMONES AND MODULATORS OF THE GENITAL SYSTEM > G03F PROGESTOGENS AND ESTROGENS IN COMBINATION > G03FA Progestogens and estrogens, fixed combinations > G03FA04 Progesterone and estrogen
* USP drug classification > Hormonal Agents, Stimulant/Replacement/Modifying (Sex Hormones/Modifiers) > Hormonal Agents, Stimulant/Replacement/Modifying (Sex Hormones/Modifiers), Other > Estradiol/ Progesterone

## Comment
* ATC code: G03FA04
* Product: D04459<US>

## Cross-references
* PubChem: 17398113
